EC 1.5.5.1: electron-transferring-flavoprotein dehydrogenase (BRENDA) (part 2 of 3)
Reaction: reduced electron-transferring flavoprotein + ubiquinone = electron-transferring flavoprotein + ubiquinol

Protein in Cereibacter sphaeroides: studied in [Swanson 2008, Usselman 2008, Fielding 2008]
Substrates and products in Cereibacter sphaeroides: reduced electron-transferring flavoprotein + ubiquinone-2 -> electron-transferring flavoprotein + ubiquinol-2 [Swanson 2008, Usselman 2008, Fielding 2008]
Cofactors in Cereibacter sphaeroides: FAD (the enzyme contains one FAD, FAD is involved in electron transfer to ubiquinone but not in electron transfer from electron-transferring flavoprotein to ETF-QO) [Swanson 2008]; 4Fe-4S-center (iron-sulfur flavoprotein that contains a single [4Fe-4S]2+,1+) [Usselman 2008]; FAD (contains one FAD) [Usselman 2008]; FAD (contains one equivalent of FAD) [Fielding 2008]
Metals and ions in Cereibacter sphaeroides: 4Fe-4S (the enzyme contains one [4Fe-4S]2+,1+, the iron-sulfur cluster is the immediate acceptor from electron-transferring flavoprotein) [Swanson 2008]; 4Fe-4S centre (contains a single [4Fe-4S]2+,1+ cluster) [Fielding 2008]
kcat in Cereibacter sphaeroides: 8 s-1 for reduced electron-transferring flavoprotein (wild type enzyme) [Swanson 2008]; 8.8 s-1 for reduced electron-transferring flavoprotein (mutant enzyme N338A) [Swanson 2008]; 8.9 s-1 for reduced electron-transferring flavoprotein (mutant enzyme N338T) [Swanson 2008]
Localisation in Cereibacter sphaeroides: membrane [Fielding 2008]
Variants in Cereibacter sphaeroides: N338A (the mutation has no impact on the reduction potential for the iron-sulfur cluster and leads to a slight increase in disproportionation activity (110% relative to wild type activity)) [Swanson 2008]; N338T (the mutation has no impact on the reduction potential for the iron-sulfur cluster and leads to a slight increase in disproportionation activity (110% relative to wild type activity)) [Swanson 2008]; T525A (the mutation decreases the midpoint potentials of the iron-sulfur cluster resulting in a decrease in steady-state ubiquinone reductase activity and in electron transfer flavoprotein semiquinone disproportionation, there is no detectable effect of the mutation on the flavin midpoint potentials) [Usselman 2008]; Y501F (the mutation decreases the midpoint potentials of the iron-sulfur cluster resulting in a decrease in steady-state ubiquinone reductase activity and in electron transfer flavoprotein semiquinone disproportionation, there is no detectable effect of the mutation on the flavin midpoint potentials) [Usselman 2008]; Y501F/T525A (the mutation decreases the midpoint potentials of the iron-sulfur cluster resulting in a decrease in steady-state ubiquinone reductase activity and in electron transfer flavoprotein semiquinone disproportionation, there is no detectable effect of the mutation on the flavin midpoint potentials) [Usselman 2008]
Molecular weight in Cereibacter sphaeroides: 60000 Da (SDS-PAGE) [Usselman 2008]
Cloning in Cereibacter sphaeroides: expressed in Escherichia coli strain C43 [Swanson 2008]; expressed in Escherichia coli C43 cells [Usselman 2008]; expressed in Escherichia coli C43 [Fielding 2008]
Purification in Cereibacter sphaeroides: Q-Sepharose colmn chromatography and Source 15Q column chromatography [Usselman 2008]
Names used in Cereibacter sphaeroides: electron transfer flavoprotein-ubiquinone oxidoreductase [Swanson 2008, Usselman 2008, Fielding 2008]; ETF-QO [Swanson 2008, Usselman 2008, Fielding 2008]

Protein in Agrobacterium tumefaciens: Atu0994 (A9CJL8) [Malecki 2016]
Natural substrates and products in Agrobacterium tumefaciens: reduced electron-transferring flavoprotein + ubiquinone -> electron-transferring flavoprotein + ubiquinol [Malecki 2016]
Substrates and products in Agrobacterium tumefaciens: although Agrobacterium tumefaciens ETF-mediated electron transfer to 2,6-DCIP is observed with a number of different dehydrogenases, the reduction of coenzyme Q1 through the DH/ETF/ETF-QO system is only observed with dimethylglycine dehydrogenase, but not with any of the tested Agrobacterium tumefaciens acyl-CoA dehydrogenases [Malecki 2016]; reduced electron-transferring flavoprotein + 2,6-dichloroindophenol -> electron-transferring flavoprotein + reduced 2,6-dichloroindophenol [Malecki 2016]; reduced electron-transferring flavoprotein + coenzyme Q1 -> electron-transferring flavoprotein + reduced coenzyme Q1 [Malecki 2016]
Cofactors in Agrobacterium tumefaciens: FAD [Malecki 2016]; ubiquinone [Malecki 2016]; [4Fe-4S]-center [Malecki 2016]
Function in Agrobacterium tumefaciens: malfunction (impairment of lysine-specific reduction of ETF reduces the ability of AtETF to mediate electron transfer between ETF-dependent dehydrogenases and ETF-QO) [Malecki 2016]; physiological function (electron-transferring flavoprotein, ETF, mediates transfer of electrons from several mitochondrial FAD-containing dehydrogenases to the ETF:quinone oxidoreductase, ETF-QO, leading to reduction of the quinone pool of the mitochondrial respiratory chain) [Malecki 2016]
pH optimum in Agrobacterium tumefaciens: 7.2 (assay at) [Malecki 2016]
Temperature optimum in Agrobacterium tumefaciens: 22 °C (assay at room temperature) [Malecki 2016]
Cloning in Agrobacterium tumefaciens: cloning of a putative ETF-QO orthologue, DNA and amino acid sequence determination and analysis, recombinant expression of N-terminally His6-tagged enzyme in Escherichia coli strain BL21 CodonPlus(DE3)-RIPL [Malecki 2016]
Purification in Agrobacterium tumefaciens: recombinant N-terminally His6-tagged enzyme from Escherichia coli strain BL21 CodonPlus(DE3)-RIPL by nickel affinity chromatography in presence of FAD [Malecki 2016]
Names used in Agrobacterium tumefaciens: ETF-QO [Malecki 2016]; ETF:quinone oxidoreductase [Malecki 2016]

Protein in Burkholderia cenocepacia: BCAL1468 (B4E7H3), BCAS0609 (B4EP03) [Bloodworth 2015]
Natural substrates and products in Burkholderia cenocepacia: reduced electron-transferring flavoprotein + ubiquinone -> electron-transferring flavoprotein + ubiquinol (group I electron-transferring flavoprotein, ETF) [Bloodworth 2015]
Substrates and products in Burkholderia cenocepacia: reduced electron-transferring flavoprotein + ubiquinone -> electron-transferring flavoprotein + ubiquinol [Bloodworth 2015]
Cofactors in Burkholderia cenocepacia: FAD [Bloodworth 2015]; ubiquinone [Bloodworth 2015]
Function in Burkholderia cenocepacia: malfunction (depletion of enzyme ETFDH leads to growth inhibition in Burkholderia cenocepacia. In the DELTAetfdh2 mutant strain, growth is unaffected as long as gene etfdh1 is expressed, but falls to 13% of wild-type activity in the absence of rhamnose, suggesting that gene etfdh2 partially complements gene etfdh1. The morphology seen when EtfAB or ETF dehydrogenase is depleted is not due to a general defect of respiration) [Bloodworth 2015]; metabolism (group I electron-transferring flavoproteins (ETFs) funnel electrons from a variety of species-specific primary dehydrogenases to the ETF dehydrogenase (ETFDH) from which they enter the electron transport chain at the ubiquinone pool. Group II ETFs divert electrons away from primary dehydrogenases towards nitrogenase reductase, overview) [Bloodworth 2015]; physiological function (group I ETF-alpha-coding gene, etfA, and group I ETF-beta-coding gene, etfB, are essential for Burkholderia cenocepacia, ETFDH funnels electrons from ETFs to ubiquinone, entering the electron transport chain at the ubiquinone pool. ENzyme ETF dehydrogenase induces a rod-to-sphere change in morphology, like the ETFalpha/beta proteins) [Bloodworth 2015]; physiological function (group I ETF-alpha-coding gene, etfA, and group I ETF-beta-coding gene, etfB, are essential for Burkholderia cenocepacia, ETFDH funnels electrons from ETFs to ubiquinone, entering the electron transport chain at the ubiquinone pool. Enzyme ETF dehydrogenase induces a rod-to-sphere change in morphology, like the ETFalpha/beta proteins. None of the genes found on the third chromosome of Burkholderia cenocepacia, including etfdh2, are likely to be essential) [Bloodworth 2015]
Localisation in Burkholderia cenocepacia: mitochondrion [Bloodworth 2015]
Variants in Burkholderia cenocepacia: construction of strain Detfdh2 K56-2 DBCAS0609 through deletion of putative ETF dehydrogenase and of strain Cetfdh1 K56-2 rhaP::BCAL1468/Tpr, showing rhamnose-dependent etfdh1 expression in K56 background, in the latter in the presence of etfdh2, lack of etfdh1 expression reduces growth to 29% of growth with rhamnose [Bloodworth 2015]
Names used in Burkholderia cenocepacia: BCAL1468 [Bloodworth 2015]; BCAS0609 [Bloodworth 2015]; ETFDH [Bloodworth 2015]; ETFDH1 [Bloodworth 2015]; ETFDH2 [Bloodworth 2015]

Protein in Caenorhabditis elegans: studied in [Chew 2009]
Function in Caenorhabditis elegans: physiological function (three cis-regulatory sequences (pha-site, rep-site, and act-site) are identified. Phylogenetic footprinting of each site indicates that they are conserved between four Caenorhabditis species. Results show that let-721 is under complex transcriptional control) [Chew 2009]
Localisation in Caenorhabditis elegans: mitochondrion (ETFDH is an inner mitochondrial membrane localized enzyme) [Chew 2009]
Source tissue in Caenorhabditis elegans: gonad (RNA transcribed in somatic gonads) [Chew 2009]; hypodermis (RNA transcribed) [Chew 2009]; intestine (RNA transcribed) [Chew 2009]; muscle (RNA transcribed in body wall muscle) [Chew 2009]; pharynx (RNA transcribed) [Chew 2009]
Variants in Caenorhabditis elegans: G362E (mutation occurs in one of two beta-sheets that form the structure of the FAD binding domain likely disrupting the secondary structur. Phenotype of homozygous let-721 mutant is maternal effects lethality. F1 homozygotes have no gross morphological or developmental defects. The maternal effect lethal manifests as the self-fertilized offspring arrest as unhatched embryos. F1 worms are also self semi-sterile, as unmated homozygous mutants produce significantly fewer embryos than wild-type worms) [Chew 2009]; S61F (affected residue lies within a conserved domain that interacts with the adenine monophosphate moiety of the FAD prosthetic group. Phenotype of homozygous let-721 mutant is maternal effects lethality. F1 homozygotes have no gross morphological or developmental defects. The maternal effect lethal manifests as the self-fertilized offspring arrest as unhatched embryos. F1 worms are also self semi-sterile, as unmated homozygous mutants produce significantly fewer embryos than wild-type worms) [Chew 2009]
Names used in Caenorhabditis elegans: electron-transferring flavoprotein dehydrogenase [Chew 2009]; ETFDH [Chew 2009]; let-721 [Chew 2009]

Protein in Pyricularia oryzae: MGG_08880 (G4MVI8) [Li 2016]
Substrates and products in Pyricularia oryzae: reduced electron-transferring flavoprotein + ubiquinone -> electron-transferring flavoprotein + ubiquinol (electron-transferring flavoprotein alpha- and beta-subunits contain a FAD cofactor and an AMP molecule, respectively) [Li 2016]
Cofactors in Pyricularia oryzae: FAD (enzyme ETFDH is a monomer containing a FAD molecule and an iron-sulfur cluster) [Li 2016]; iron-sulfur center (enzyme ETFDH is a monomer containing a FAD molecule and an iron-sulfur cluster) [Li 2016]; ubiquinone [Li 2016]
Metals and ions in Pyricularia oryzae: Fe2+ (enzyme ETFDH is a monomer containing a FAD molecule and an iron-sulfur cluster) [Li 2016]
Function in Pyricularia oryzae: malfunction (a small number of conidia are formed by ETF and ETFDH deletion mutants growing on different media, the conidial germination and appressoria formation on hydrophobic surface do not show any variations compared to the wild-type. Sprayed onto live barley and rice seedlings, the mutant conidia are almost completely non-pathogenic, despite producing a few non-extended necroses on the host surface. ETF and ETFDH mutants display growth and conidiation defects. ETF mutant etfb- cells exhibit reduced turgor pressure in 2-4 M glycerol, reduced ATP synthesis, and the ETF mutant etfb- is more sensitive to host oxidative stress (by H2O2 in host cells). ETF mutant etfb- shows lipid body accumulation. Phenotypes, overview) [Li 2016]; physiological function (electron-transferring flavoprotein (ETF) and its dehydrogenase (ETFDH) are highly conserved electron carriers which mainly function in mitochondrial fatty acid beta oxidation. Besides catalyzing dehydrogenation, acyl-CoA dehydrogenases also transfer electrons to an electron-transferring flavoprotein (ETF), which, through the electron-transferring flavoprotein dehydrogenase (ETFDH), finally delivers the electrons to the ubiquinone pool in the terminal respiratory system for ATP synthesis. Thus, ETF and ETFDH link the fatty acids oxidation with respiratory system) [Li 2016]
Localisation in Pyricularia oryzae: mitochondrion (Magnaporthe oryzae ETF and ETFDH co-localization with the mitochondrial marker ATP1-RFP, but almost not with the peroxysomal marker PTS1-RFP) [Li 2016]
Variants in Pyricularia oryzae: generation of gene deletion mutants of the two ETF genes (ETFA and ETFB) and the ETFDH gene (ETFDH) by targeted gene deletion mutagenesis, mutant are named etfa?, etfb? and etfdh? respectively. ETF and ETFDH mutants display growth and conidiation defects, phenotypes, overview [Li 2016]
Subunits in Pyricularia oryzae: proteins ETFB and ETFDH contain an ETF domain and an ETFDH domain, respectively, while protein ETFA also contains a FAD binding domain in addition to the ETF domain [Li 2016]
Cloning in Pyricularia oryzae: cloning of the electron-transferring flavoprotein (ETF) alpha and beta subunit encoding genes ETFA and ETFB and enzyme ETFDH encoding gene ETFDH from Magnaporthe oryzae, DNA and amino acid sequence determination and analysis, phylogenetic analysis, recombinant expression of GFP-tagged genes ETFA, ETFB, and ETFDH in Magnaporthe oryzae cells [Li 2016]
Names used in Pyricularia oryzae: ETF dehydrogenase [Li 2016]

Protein in Arabidopsis thaliana: studied in [Ishizaki 2005, Araujo 2010]
Natural substrates and products in Arabidopsis thaliana: reduced electron-transferring flavoprotein + ubiquinone -> electron-transferring flavoprotein + ubiquinol [Araujo 2010]
Function in Arabidopsis thaliana: malfunction (evaluations of the mutant phenotypes following carbon starvation induced by extended darkness identify similarities to those exhibited by mutants of the ETF/ETFQO complex, metabolic profiling, overview) [Araujo 2010]; metabolism (both isovaleryl-CoA dehydrogenase and 2-hydroxyglutarate dehydrogenase act as electron donors to the ubiquinol pool via an ETF/ETFQO-mediated route, overview. The ETF/ETFQO system can be regarded as a branch of the electron transport system with multiple input sites from seven acyl-CoA dehydrogenases and two N-methyl dehydrogenases, namely, isovaleryl-CoA dehydrogenase and 2-methyl branched-chain acyl-CoA dehydrogenase, as well as glutaryl-CoA dehydrogenase and sarcosine and dimethylglycine dehydrogenases) [Araujo 2010]; physiological function (the functional electron-transfer flavoprotein/electron-transfer flavoprotein:ubiquinone oxidoreductase (ETF/ETFQO) complex supports respiration during carbon starvation. The enzyme is involved in the process of dark-induced senescence) [Araujo 2010]
Localisation in Arabidopsis thaliana: mitochondrion [Ishizaki 2005, Araujo 2010]
Source tissue in Arabidopsis thaliana: leaf (accumulation during long-term darkness) [Ishizaki 2005]; leaf [Araujo 2010]
Variants in Arabidopsis thaliana: enzyme disruption mutant, mutant plants show a dramatic reduction in the ability to withstand extended darkness, resulting in senescence and death within 10 days after transfer. Leaves of mutants have a decline in sugar levels but significant accumulation of several amino acids and phytanoyl-CoA [Ishizaki 2005]; identification of mutants of the ETF/ETFQO complex [Araujo 2010]
Names used in Arabidopsis thaliana: electron-transfer flavoprotein:ubiquinone oxidoreductase [Araujo 2010]; ETFQO [Araujo 2010]

Protein in Drosophila melanogaster: gene CG12140 [Alves 2012]
Natural substrates and products in Drosophila melanogaster: reduced electron-transferring flavoprotein + ubiquinone -> electron-transferring flavoprotein + ubiquinol [Alves 2012]
Substrates and products in Drosophila melanogaster: assay method uses dichlorophenolindophenol, DCPIP, as substrate [Alves 2012]
Cofactors in Drosophila melanogaster: FAD [Alves 2012]
Function in Drosophila melanogaster: malfunction (ETF:QO mutant alleles faileto identify developmental defects, but a complete dysfunction of the ETF:QO protein leads to abnormal mitochondrial fatty acid oxidation. Acylcarnitine levels in ETF:QO mutant embryos display a profile typical of MADD, i.e. multiple acyl-CoA dehydrogenase deficiency, a metabolic disease of bet-oxidation, with a broad range of clinical phenotypes, varying from embryonic lethal to mild forms in humans. Fly mutant phentypes, overview) [Alves 2012]; the Rossmann fold is a nucleotide binding structural domain present in ETF:QO, it comprises a beta-strand connected by a short loop to an alpha-helix, and includes an expanded sequence motif (V/IxGx1-2GxxGxxxG/A) that affords both FAD binding and stabilisation of the secondary structure elements involved [Alves 2012]; physiological function (the enzyme is maternally required for Drosophila embryogenesis) [Alves 2012]
Variants in Drosophila melanogaster: three independent mutant alleles, corresponding to three distinct point mutations in ETF:QO, are lethal as a result of a specific knockdown of FAD binding by direct disruption of the cofactor binding motif within the nucleotide binding Rossmann fold, a nucleotide binding structural domain also present in ETF:QO, which comprises a beta-strand connected by a short loop to an alpha-helix, and includes an expanded sequence motif (V/IxGx12GxxGxxxG/A) that affords both FAD binding and stabilisation of the secondary structure elements involved, overview [Alves 2012]
pH optimum in Drosophila melanogaster: 7.5 (assay at) [Alves 2012]
Cloning in Drosophila melanogaster: gene CG12140, mapping and cloning of ETF:QO alleles, expression of the two subunits ETFA and ETFB in Escherichia coli strain BL21 [Alves 2012]
Names used in Drosophila melanogaster: electron transfer flavoprotein:ubiquinone oxidoreductase [Alves 2012]; ETF:QO [Alves 2012]

Protein in Felis sp.: studied in [Wakitani 2014]
Natural substrates and products in Felis sp.: reduced electron-transferring flavoprotein + ubiquinone -> electron-transferring flavoprotein + ubiquinol [Wakitani 2014]
Cofactors in Felis sp.: ubiquinone [Wakitani 2014]
Function in Felis sp.: malfunction (deficiency of ETF or ETFDH leads to dysfunction of acyl-CoA dehydrogenase, resulting in accumulation of long- and medium-chain fatty acids. Multiple acyl-CoA dehydrogenation deficiency (glutaric aciduria type II, MADD) occurs due to a mutation of electron transfer flavoprotein-dehydrogenase in a cat, that presented with symptoms characteristic of MADD including hypoglycemia, hyperammonemia, vomiting, diagnostic organic aciduria, and accumulation of medium- and long-chain fatty acids in plasma, phenotype, overview) [Wakitani 2014]; enzyme protein structure homology-modeling, overview [Wakitani 2014]; physiological function (ETFDH transfer electrons from ETF to ubiquinone, which exists in the inner mitochondrial membrane and participates in electron transport system to produce ATP. In this process, electrons enter through the flavin center of ETFDH and exit via the 4Fe-4S cluster for delivery to ubiquinone) [Wakitani 2014]
Variants in Felis sp.: F231C (naturally occuring mutation, the feline patient-specific mutation c.692T>G (p.F231C) in enzyme ETFDH in feline ETFDH is completely conserved in eukaryotes, and is located on the apical surface of enzyme ETFDH, receiving electrons from electron-transferring flavoprotein (ETF) causing multiple acyl-CoA dehydrogenation deficiency (MADD) in the cat, phenotype, overview) [Wakitani 2014]
Subunits in Felis sp.: enzyme protein structure homology-modeling [Wakitani 2014]
Cloning in Felis sp.: RT-PCR enzyme expression analysis [Wakitani 2014]
Names used in Felis sp.: ETF dehydrogenase [Wakitani 2014]; ETF-ubiquinone oxidoreductase [Wakitani 2014]; ETFDH [Wakitani 2014]

Protein in Bos taurus: studied in [Frerman 1988, Ruzicka 1977]
Substrates and products in Bos taurus: reduced electron-transferring flavoprotein + 2,3-dimethoxy-5-methyl-6-(3-methylbut-2-en)-1,4-benzoquinone -> electron-transferring flavoprotein + 2,3-dimethoxy-5-methyl-6-(3-methylbut-2-en)-1,4-benzoquinol [Frerman 1988]; reduced electron-transferring flavoprotein + 2,3-dimethoxy-5-methyl-6-(3-methylbut-2-en)-1,4-benzoquinone -> electron-transferring flavoprotein + 2,3-dimethoxy-5-methyl-6-(3-methylbut-2-en)-1,4-benzoquinol (trivial name ubiquinone-1, enzyme is an efficient electron acceptor for electron-transferring flavoprotein and a reductase of ubiqinone) [Ruzicka 1977]
Metals and ions in Bos taurus: Fe2+/Fe3+ (enzyme contains a single 4Fe-1S cluster per subunit and flavin) [Ruzicka 1977]
Localisation in Bos taurus: mitochondrion [Ruzicka 1977]
Source tissue in Bos taurus: heart [Ruzicka 1977]
Subunits in Bos taurus: x * 65000, SDS-PAGE [Ruzicka 1977]; x * 66000, gel filtration in the presence of 6 M guanidine HCl [Ruzicka 1977]
Molecular weight in Bos taurus: 65000 Da (x * 65000, SDS-PAGE) [Ruzicka 1977]; 66000 Da (x * 66000, gel filtration in the presence of 6 M guanidine HCl) [Ruzicka 1977]

Protein in Paracoccus denitrificans: studied in [Husain 1985, Swanson 2011]
Natural substrates and products in Paracoccus denitrificans: reduced electron-transferring flavoprotein + ubiquinone -> electron-transferring flavoprotein + ubiquinol (via FAD) [Swanson 2011]
Substrates and products in Paracoccus denitrificans: reduced electron-transferring flavoprotein + 2,3-dimethoxy-5-methyl-6-(3-methylbut-2-en)-1,4-benzoquinone -> electron-transferring flavoprotein + 2,3-dimethoxy-5-methyl-6-(3-methylbut-2-en)-1,4-benzoquinol (pig liver or Paracoccus denitrificans electron-transferring flavoprotein as electron carrier) [Husain 1985]
Cofactors in Paracoccus denitrificans: FAD (bound by the C-terminal region of the alpha-subunit (domain II) of electron transfer flavoprotein) [Swanson 2011]
Function in Paracoccus denitrificans: electron transfer flavoprotein structure analysis and FAD binding of wild-type and mutants, i.e. alphaA210C, betaA111C, betaA111C/E162A, and alphaA43C, overview [Swanson 2011]; physiological function (in the mitochondrial matrix, the oxidation of fatty acids and several amino acids including lysine, leucine, valine, and isoleucine is coupled to the main mitochondrial respiratory chain through an electron transfer pathway involving electron transfer flavoprotein, electron transfer flavoprotein ubiqunone oxidoreductase, i.e. ETF-QO, and ubiquinone. Electron transfer flavoprotein contains a flavin adenine dinucleotide cofactor FAD that accepts electrons from 10 flavoprotein dehydrogenases, and transfers them to ETF-QO in the inner mitochondrial membrane. Electrons enter ETF-QO through its [4Fe-4S]-1+21 iron-sulfur cluster, are transferred to an FAD, and finally to ubiquinone) [Swanson 2011]
Localisation in Paracoccus denitrificans: mitochondrial inner membrane [Swanson 2011]
Purification in Paracoccus denitrificans: partially purified [Husain 1985]
Names used in Paracoccus denitrificans: electron transfer flavoprotein ubiquinone oxidoreductase [Swanson 2011]; ETF-QO [Swanson 2011]

Protein in Azospirillum brasilense: fixABCX operon, genes fixC and fixX encode the enzyme's N-terminus and C-terminus, respectively [Sperotto 2004]
Natural substrates and products in Azospirillum brasilense: genetic regulatory model [Sperotto 2004]; reduced electron-transferring-flavoprotein + ubiquinone -> electron-transferring-flavoprotein + ubiquinol [Sperotto 2004]
Cofactors in Azospirillum brasilense: FAD (binding sequence) [Sperotto 2004]
Activators (+) in Azospirillum brasilense: Klebsiella pneumoniae NifA-dependent promotor regulation of fixABCX operon [Sperotto 2004]
Inhibitors (-) in Azospirillum brasilense: Klebsiella pneumoniae NifA-dependent promotor regulation of fixABCX operon [Sperotto 2004]
Cloning in Azospirillum brasilense: fixABCX operon, DNA and sequence determination and analysis, analysis of promotor activation and regulation [Sperotto 2004]
Names used in Azospirillum brasilense: electron transfer flavoprotein [Sperotto 2004]; ETF-QO [Sperotto 2004]

Protein in Rattus norvegicus: studied in [Huang 2005]
Cofactors in Rattus norvegicus: FAD [Huang 2005]
Metals and ions in Rattus norvegicus: Iron (iron-sulfur protein with 4Fe-4S center) [Huang 2005]
Localisation in Rattus norvegicus: mitochondrion (inner mitochondrial membrane) [Huang 2005]
Source tissue in Rattus norvegicus: heart (high level expression) [Huang 2005]; kidney (high level expression) [Huang 2005]; liver (high level expression) [Huang 2005]
Post-translational modification in Rattus norvegicus: sequence contains a mitochondrial targeting peptide of 32 amino acids [Huang 2005]
Names used in Rattus norvegicus: ETF-QO [Huang 2005]

Protein in Agrobacterium tumefaciens C58 / ATCC 33970: Atu0994 (A9CJL8) [Malecki 2016]
Natural substrates and products in Agrobacterium tumefaciens C58 / ATCC 33970: reduced electron-transferring flavoprotein + ubiquinone -> electron-transferring flavoprotein + ubiquinol [Malecki 2016]
Substrates and products in Agrobacterium tumefaciens C58 / ATCC 33970: although Agrobacterium tumefaciens ETF-mediated electron transfer to 2,6-DCIP is observed with a number of different dehydrogenases, the reduction of coenzyme Q1 through the DH/ETF/ETF-QO system is only observed with dimethylglycine dehydrogenase, but not with any of the tested Agrobacterium tumefaciens acyl-CoA dehydrogenases [Malecki 2016]; reduced electron-transferring flavoprotein + 2,6-dichloroindophenol -> electron-transferring flavoprotein + reduced 2,6-dichloroindophenol [Malecki 2016]; reduced electron-transferring flavoprotein + coenzyme Q1 -> electron-transferring flavoprotein + reduced coenzyme Q1 [Malecki 2016]

Protein in Clostridioides difficile: A0A125V455 (subunit alpha, bifunctional electron transferring flavoprotein/butyryl-CoA dehydrogenase) [Demmer 2017]
Cofactors in Clostridioides difficile: FAD [Demmer 2017]
Function in Clostridioides difficile: metabolism (enzyme catalyzes the reduction of one crotonyl-CoA and two ferredoxins by two NADH within a flavin-based electron-bifurcating process. NADH reduces beta-FAD, which bifurcates. One electron goes to ferredoxin and one to alpha-FAD, which swings over to reduce delta-FAD to the semiquinone. Repetition affords a second reduced ferredoxin and delta-FADH-, which reduces crotonyl-CoA) [Demmer 2017]
Crystal structure in Clostridioides difficile: X-ray structure of the (EtfAB/Bcd)4 complex in the dehydrogenase-conducting D-state, alpha-FAD (bound to domain II of EtfA) and delta-FAD (bound to butyryl-CoA dehydrogenase Bcd) being 8 A apart. A rotation of domain II of nearly 80° is observed, further rotation by 10° brings EtfAB into the bifurcating B-state, alpha-FAD and beta-FAD (bound to EtfB) being 14 A apart [Demmer 2017]
Names used in Clostridioides difficile: EtfA2 [Demmer 2017]

References:
[Frerman 1988] Frerman, F.E. Acyl-CoA dehydrogenases, electron transfer flavoprotein and electron transfer flavoprotein dehydrogenase (1988), Biochem. Soc. Trans., 16, 416-418.
[Husain 1985] Husain, M.; Steenkamp, D.J. Partial purification and characterization of glutaryl-coenzyme A dehydrogenase, electron transfer flavoprotein, and electron transfer flavoprotein-Q oxidoreductase from Paracoccus denitrificans (1985), J. Bacteriol., 163, 709-715.
[Ruzicka 1977] Ruzicka, F.J.; Beinert, H. A new iron-sulfur flavoprotein of the respiratory chain (1977), J. Biol. Chem., 252, 8440-8445.
[Sperotto 2004] Sperotto, R.A.; Gross, J.; Vedoy, C.; Passaglia, L.M.; Schrank, I.S. The electron transfer flavoprotein fixABCX gene products from Azospirillum brasilense show a NifA-dependent promoter regulation (2004), Curr. Microbiol., 49, 267-273.
[Ishizaki 2005] Ishizaki, K.; Larson, T.R.; Schauer, N.; Fernie, A.R.; Graham, I.A.; Leaver, C.J. The critical role of Arabidopsis electron-transfer flavoprotein:ubiquinone oxidoreductase during dark-induced starvation (2005), Plant Cell, 17, 2587-2600.
[Huang 2005] Huang, S.; Song, W.; Lin, Q. CDNA cloning, functional expression and cellular localization of rat liver mitochondrial electron-transfer flavoprotein - ubiquinone oxidoreductase protein (2005), Sci. China C Life Sci., 48, 357-367.
[Swanson 2008] Swanson, M.A.; Usselman, R.J.; Frerman, F.E.; Eaton, G.R.; Eaton, S.S. The iron-sulfur cluster of electron transfer flavoprotein-ubiquinone oxidoreductase is the electron acceptor for electron transfer flavoprotein (2008), Biochemistry, 47, 8894-8901.
[Usselman 2008] Usselman, R.J.; Fielding, A.J.; Frerman, F.E.; Watmough, N.J.; Eaton, G.R.; Eaton, S.S. Impact of mutations on the midpoint potential of the [4Fe-4S]+1,+2 cluster and on catalytic activity in electron transfer flavoprotein-ubiquinone oxidoreductase (ETF-QO) (2008), Biochemistry, 47, 92-100.
[Fielding 2008] Fielding, A.J.; Usselman, R.J.; Watmough, N.; Simkovic, M.; Frerman, F.E.; Eaton, G.R.; Eaton, S.S. Electron spin relaxation enhancement measurements of interspin distances in human, porcine, and Rhodobacter electron transfer flavoprotein-ubiquinone oxidoreductase (ETF-QO) (2008), J. Magn. Reson., 190, 222-232.
[Chew 2009] Chew, D.S.; Mah, A.K.; Baillie, D.L. Characterizing the transcriptional regulation of let-721, a Caenorhabditis elegans homolog of human electron flavoprotein dehydrogenase (2009), Mol. Genet. Genomics, 282, 555-570.
[Araujo 2010] Araujo, W.L.; Ishizaki, K.; Nunes-Nesi, A.; Larson, T.R.; Tohge, T.; Krahnert, I.; Witt, S.; Obata, T.; Schauer, N.; Graham, I.A.; Leaver, C.J.; Fernie, A.R. Identification of the 2-hydroxyglutarate and isovaleryl-CoA dehydrogenases as alternative electron donors linking lysine catabolism to the electron transport chain of Arabidopsis mitochondria (2010), Plant Cell, 22, 1549-1563.
[Alves 2012] Alves, E.; Henriques, B.J.; Rodrigues, J.V.; Prudencio, P.; Rocha, H.; Vilarinho, L.; Martinho, R.G.; Gomes, C.M. Mutations at the flavin binding site of ETF:QO yield a MADD-like severe phenotype in Drosophila (2012), Biochim. Biophys. Acta, 1822, 1284-1292.
[Swanson 2011] Swanson, M.A.; Kathirvelu, V.; Majtan, T.; Frerman, F.E.; Eaton, G.R.; Eaton, S.S. Electron transfer flavoprotein domain II orientation monitored using double electron-electron resonance between an enzymatically reduced, native FAD cofactor, and spin labels (2011), Protein Sci., 20, 610-620.
[Malecki 2016] Malecki, J.; Dahl, H.A.; Moen, A.; Davydova, E.; Falnes, P.O. The METTL20 homologue from Agrobacterium tumefaciens is a dual specificity protein-lysine methyltransferase that targets ribosomal protein L7/L12 and the beta subunit of electron transfer flavoprotein (ETFbeta) (2016), J. Biol. Chem., 291, 9581-9595 .
[Wakitani 2014] Wakitani, S.; Torisu, S.; Yoshino, T.; Hattanda, K.; Yamato, O.; Tasaki, R.; Fujita, H.; Nishino, K. Multiple acyl-CoA dehydrogenation deficiency (glutaric aciduria type II) with a novel mutation of electron transfer flavoprotein-dehydrogenase in a cat (2014), JIMD Rep., 13, 43-51 .
[Bloodworth 2015] Bloodworth, R.; Zlitni, S.; Brown, E.; Cardona, S. An electron transfer flavoprotein is essential for viability and its depletion causes a rod-to-sphere change in Burkholderia cenocepacia (2015), Microbiology, 161, 1909-1920 .
[Li 2016] Li, Y.; Zhu, J.; Hu, J.; Meng, X.; Zhang, Q.; Zhu, K.; Chen, X.; Chen, X.; Li, G.; Wang, Z.; Lu, G. Functional characterization of electron-transferring flavoprotein and its dehydrogenase required for fungal development and plant infection by the rice blast fungus (2016), Sci. Rep., 6, 24911 .
[Demmer 2017] Demmer, J.K.; Pal Chowdhury, N.; Selmer, T.; Ermler, U.; Buckel, W. The semiquinone swing in the bifurcating electron transferring flavoprotein/butyryl-CoA dehydrogenase complex from Clostridium difficile (2017), Nat. Commun., 8, 1577 .